Biosynthesis of spiromarmycin in Spiromastix sp. SCSIO F190

Organism: Spiromastix sp. SCSIO F190 (NCBI taxon 2695271)
Biosynthetic class: PKS; terpene
Locus: WXTY01000002.1, positions 4688058-4751266. Evidence linking the locus to the compound: Gene expression correlated with compound production
Annotation: completeness unknown, quality questionable, entry retired (Missing gene annotations).

Compounds
- spiromarmycin: SMILES CCCCCC1OC(=O)C=C2C3=C(OC(C)(C)[C@@H](O)C3)C(=O)C(O)=C21; database ids chemspider:98644135, npatlas:NPA033492

References: PMID 32968175, doi:10.1038/s42003-020-01239-y